Ligand: SKU5
Organism: Arabidopsis thaliana
Protein name: Monocopper oxidase-like protein SKU5

Receptors in cell-cell communication lists:
- AMT1;3: listed by PlantPhoneDB; from BIOGRID
- AT3G23750: listed by PlantPhoneDB; from STRING
- COB (Protein COBRA): listed by PlantPhoneDB; from STRING
- EMS1 (Leucine-rich repeat receptor protein kinase EMS1): listed by PlantPhoneDB; from STRING
- ENODL17 (Early nodulin-like protein 17): listed by PlantPhoneDB; from STRING
- FLA7 (Fasciclin-like arabinogalactan protein 7): listed by PlantPhoneDB; from STRING
- IREG1 (Solute carrier family 40 member 1): listed by PlantPhoneDB; from orthologs
- IREG2 (Solute carrier family 40 member 2): listed by PlantPhoneDB; from orthologs
- PIP1B: listed by PlantPhoneDB; from BIOGRID
- PIP2A: listed by PlantPhoneDB; from BIOGRID
- SVL1: listed by PlantPhoneDB; from STRING